MNXR115270: deoxyribonuclease X

Reaction: a supercoiled plasma DNA (MNXM21941) + H2O (WATER) = a linear DNA duplexes (MNXM732078)
Not balanced or not checked.
Compounds:
- a supercoiled plasma DNA (MNXM21941; metacycM:Supercoiled-Plasma-DNAs)
- H2O (WATER; mnx:WATER), H2O, charge 0, SMILES [H]O[H]
- a linear DNA duplexes (MNXM732078; metacycM:Linear-DNA-Duplexes)
EC numbers: 3.1.22.5 (deoxyribonuclease X)

The same reaction in each source database:
- MetaCyc 3.1.22.5-RXN: a supercoiled plasma DNA + H2O => a linear DNA duplexes
